Pathway figure: Dual Characters of GH-IGF1 Signaling Pathways in Radiotherapy and Post-radiotherapy Repair of Cancers
Paper: Dual Characters of GH-IGF1 Signaling Pathways in Radiotherapy and Post-radiotherapy Repair of Cancers. Yunyun Cheng, et al. Front Cell Dev Biol. 2021;9:671247. PMC8220142, F4
Possible Homo sapiens genes, matched automatically to the figure's text: BAX, JAK2, GHR, TRIM29, ATM, IGF1R, IGF1
Possible Mus musculus genes, matched automatically to the figure's text: Bax, Jak2, Gh, Ghr, Trim29, Atm, ras

Caption: Mechanism of GH-IGF-1 signaling in resistance to radiotherapy. (A) GH regulates radio-resistance by inducing HR pathway to repair DNA damage and decreasing pro-apoptotic molecules. (B) IGF-1 regulates radio-resistance by promoting cell proliferation, inducing NHEJ pathway to repair DNA damage and attenuating cell apoptosis.
